enviPath rule 3-Hydroxy-2-methylpyridine-5-carboxylate derivative > 2-(Acetamidomethylene)succinate derivative: [#8:7]([H])-[c:3]1[c;R1:4][c;R1:5][c:6]([H])[nH0:1][c:2]1-[#6,#8:10]>>[#8-]-[#6:3](=[O:7])-[#6:4]\[#6:5]=[#6:6]\[#7:1]-[#6:2](-[#6,#8:10])=O

[#8:7]([H])-[c:3]1[c;R1:4][c;R1:5][c:6]([H])[nH0:1][c:2]1-[#6,#8:10]
[#8-]-[#6:3](=[O:7])-[#6:4]\[#6:5]=[#6:6]\[#7:1]-[#6:2](-[#6,#8:10])=O